Organism: Pseudomonadaceae
Source: RegPrecise 3
Regulator type: Transcription factor
Regulation mode: repressor
Genomes: Pseudomonas putida KT2440 (3 genes); Pseudomonas aeruginosa PAO1 (3 genes); Pseudomonas fluorescens Pf-5 (3 genes); Pseudomonas syringae pv. tomato str. DC3000 (2 genes)
Most common sites: AATGGATCCATT, TGTGGATCCATT, AATGGATCCACT, ATTGGATCCATT, ATTGGATCCAAT, AGAGGATCCGAC

Regulated gene orthologs, most conserved first:
- vanA (Vanillate O-demethylase oxygenase subunit (EC 1.14.13.82)): 4 of 4 genomes (PP3736, PA4904, PFL_3471, PSPTO2904)
- vanB (Flavodoxin reductases (ferredoxin-NADPH reductases) family 1; Vanillate O-demethylase oxidoreductase (EC 1.14.13.-)): 4 of 4 genomes (PP3737, PA4905, PFL_3472, PSPTO2905)
- vanK (4-hydroxybenzoate/vanillate transporter): 3 of 4 genomes (PP3740, PA4903, PFL_3480)

Regulog: VanR - Pseudomonadaceae
Biological process: Vanillate utilization
Effector: Vanillate
Regulator family: GntR/Others
